MNXR156844: Exchange of Trans-Delta-2-Heptadecanoic Acid

Reaction: trans-2-pentadecenoic acid [side 1] = trans-2-pentadecenoic acid [side 2]
Mass and charge balanced. Transport between compartments.

The same reaction in each source database:
- BiGG EX_hpdece_e (Exchange of Trans-Delta-2-Heptadecanoic Acid): Trans-Delta-2-Heptadecanoic Acid [model boundary] = Trans-Delta-2-Heptadecanoic Acid [extracellular]
